MNXR203932: reaction in the MetaNetX namespace

Reaction: (R)-3-Hydroxydecanoyl-[acyl-carrier protein] (MNXM1563589) = trans-Dec-2-enoyl-[acyl-carrier protein] (MNXM1564106) + H2O (WATER)
Not balanced or not checked.
Compounds:
- (R)-3-Hydroxydecanoyl-[acyl-carrier protein] (MNXM1563589; vmhM:3hdecACP), C21H39N2O9PS*, charge -1, SMILES [*]OP(=O)([O-])OCC(C)(C)C(O)C(=O)NCCC(=O)NCCSC(=O)CC(O)CCCCCCC
- trans-Dec-2-enoyl-[acyl-carrier protein] (MNXM1564106; vmhM:tdec2eACP), C21H37N2O8PS*, charge -1, SMILES [*]OP(=O)([O-])OCC(C)(C)C(O)C(=O)NCCC(=O)NCCSC(=O)C=CCCCCCCC
- H2O (WATER; mnx:WATER), H2O, charge 0, SMILES [H]O[H]

The same reaction in each source database:
- VMH 3HAD100: (R)-3-Hydroxydecanoyl-[acyl-carrier protein] => Water + trans-Dec-2-enoyl-[acyl-carrier protein]
